Main source of ROS and redox reaction
Oxidative Stress at the Crossroads of Aging, Stroke and Depression. Anwen Shao, et al. Aging Dis. 2020 Dec;11(6):1537-1566. PMC7673857, F1

Schematic model of the main source of ROS and redox reaction. ROS are generated mainly from enzymatic reactions in the cytoplasm, endoplasmic reticulum, mitochondria, and peroxisome []. Specifically, overproduced mitoROS can affect metabolic pathways, such as alteration of protein translation, oxidation of lipid and DNA, and impairment of ATP synthesis []. Moreover, assembled NOX (NOX1 and NOX2) complex transports an electron from cytosolic NADPH to oxygen to form superoxide on the extracellular side []. The NOX4 complex rapidly converts the superoxide to H2O2, which undergoes a Fenton reaction to produce hydroxyl radicals and ions, and to regulate many downstream effects []. However, these oxidative events are inhibited by antioxidants, such as SOD and CAT/GPx. Activation of Nrf2-ARE pathway increases antioxidants, such as HO-1, SOD1, and CAT to protect cells from FR accumulation [].

Automatic matches of the figure's words to Homo sapiens gene names (unchecked): CAT, NOX4, NOX1
